Viral infection triggers the IFNB signal transduction pathway of the host innate immune system, activating the antiviral state
Ebolavirus VP35 is a multifunctional virulence factor. Daisy W Leung, et al. Virulence. 2010 Nov-Dec;1(6):526-531. PMC3061251, F1

Viral infection triggers the IFNβ signal transduction pathway of the host innate immune system, activating the antiviral state. Viral RNAs are detected by cytosolic helicases RIG-I/MDA-5, leading to the phosphorylation and nuclear translocation of transcription factor IR F3/7, which stimulates the production of the IFNβ cytokine. IFNβ activates the JAK/STAT pathway and IFN-stimulated response elements (ISREs) or antiviral genes, such as PKR, MHC class I and 2′5′ OAS.

Possible Homo sapiens genes, matched automatically to the figure's text: IFNAR1, IFNAR2, JAK1, TYK2, TLR3, STAT2, TANK, TEK, STAT1, ELF2
